ADD1
Organism: Homo sapiens

Complexes listed under this subunit:
Adducin complex, alpha-gamma variant: ADD1, ADD3 [ComplexPortal, hu.MAP; PMID 14755292, 29862265]